all-trans-Retinyl acetate (cpd30530) in ModelSEED biochemistry

Formed in:
- Acetyl-CoA + Retinol <=> CoA + all-trans-Retinyl acetate (rxn35463)
Consumed in:
- H2O + all-trans-Retinyl acetate <=> Acetate + H+ + 11-cis-Retinol (rxn35462)